# hsa-miR-6127

Organism: Homo sapiens
Source: miRTarBase
Content: experimentally tested microRNA to target interactions; genes are those of the organism named

Weak evidence from HITS-CLIP, PMID 19536157 (6):
ATP6V1A IFRD1 ING5 PRDM12 RRM2 SLC2A8

Weak evidence from HITS-CLIP, PMID 23313552 (4):
ATXN7L3B, CAPZA1, GSN, IFNAR2

Weak evidence from HITS-CLIP, PMID 23706177 (1):
MED28

Weak evidence from HITS-CLIP, PMID 23824327 (7):
- ACTR2 (actin related protein 2)
- MORC4 (MORC family CW-type zinc finger 4)
- MRM3 (mitochondrial rRNA methyltransferase 3)
- NAV1 (neuron navigator 1)
- OMA1 (OMA1 zinc metallopeptidase)
- SCIMP (SLP adaptor and CSK interacting membrane protein)
- SLC11A1 (solute carrier family 11 member 1)

Weak evidence from HITS-CLIP, PMID 24906430 (1):
BTBD9

Weak evidence from HITS-CLIP, PMID 27418678 (4):
ADAMTS17, NKAIN1, TNIP3, ACTC1

Weak evidence from PAR-CLIP, PMID 20371350 (18):
ATP6V1B1, FMNL3, GOSR1, GPR173, HES6, HRH2, LRRC3C, MED26, NCAPH, OTUD7B, RPH3A, RRP7A, SAMD14, SLC27A1, SLC7A5, TOB2, TPCN2, TRIM67

Weak evidence from PAR-CLIP, PMID 21572407 (6):
TRAPPC2, TMEM138, UBXN2B, NKIRAS2, DCAF7, RPS6KA5

Weak evidence from PAR-CLIP, PMID 22012620 (5):
- AGK (acylglycerol kinase)
- EDA2R (ectodysplasin A2 receptor)
- RPRD2 (regulation of nuclear pre-mRNA domain containing 2)
- VSTM5 (V-set and transmembrane domain containing 5)
- ZNF385A (zinc finger protein 385A)

Weak evidence from PAR-CLIP, PMID 22100165 (10):
- RAB6B (RAB6B, member RAS oncogene family)
- HDIP1 (HDAC and MIER1 interacting protein 1)
- CDH7 (cadherin 7)
- SMOC1 (SPARC related modular calcium binding 1)
- ZDHHC3 (zDHHC palmitoyltransferase 3)
- MED30 (mediator complex subunit 30)
- SH3BP5L (SH3 binding domain protein 5 like)
- TCN2 (transcobalamin 2)
- OSBP (oxysterol binding protein)
- SLC25A44 (solute carrier family 25 member 44)

Weak evidence from PAR-CLIP, PMID 22291592 (3):
- DYRK1B (dual specificity tyrosine phosphorylation regulated kinase 1B)
- TMEM119 (transmembrane protein 119)
- TAGLN (transgelin)

Weak evidence from PAR-CLIP, PMID 23446348 (6):
ARL5B, NRF1, POLR2F, TMEM167A, UBL4A, WBP2

Weak evidence from PAR-CLIP, PMID 23592263 (146):
- ACTR3B (actin related protein 3B)
- ADD2 (adducin 2)
- AGO2 (argonaute RISC catalytic component 2)
- AIP (AHR interacting HSP90 co-chaperone)
- AK2 (adenylate kinase 2)
- ALS2CL (ALS2 C-terminal like)
- ANKHD1-EIF4EBP3 (ANKHD1-EIF4EBP3 readthrough)
- ARF3 (ARF GTPase 3)
- ARHGAP31 (Rho GTPase activating protein 31)
- ARHGEF6 (Rac/Cdc42 guanine nucleotide exchange factor 6)
- ASB16 (ankyrin repeat and SOCS box containing 16)
- ASTN2 (astrotactin 2)
- ATP2A3 (ATPase sarcoplasmic/endoplasmic reticulum Ca2+ transporting 3)
- ATP6V1F (ATPase H+ transporting V1 subunit F)
- BCL2L1 (BCL2 like 1)
- C10orf55 (chromosome 10 putative open reading frame 55)
- C20orf96 (chromosome 20 open reading frame 96)
- CCND2 (cyclin D2)
- CD3E (CD3 epsilon subunit of T-cell receptor complex)
- CDK14 (cyclin dependent kinase 14)
- CHRDL1 (chordin like 1)
- CHTF8 (chromosome transmission fidelity factor 8)
- CLSTN1 (calsyntenin 1)
- CNBP (CCHC-type zinc finger nucleic acid binding protein)
- CNOT6L (CCR4-NOT transcription complex subunit 6 like)
- CREB3L2 (cAMP responsive element binding protein 3 like 2)
- CSTF1 (cleavage stimulation factor subunit 1)
- CTDSP2 (CTD small phosphatase 2)
- DCX (doublecortin)
- DLX6 (distal-less homeobox 6)
- DNLZ (DNL-type zinc finger)
- DPF1 (double PHD fingers 1)
- DUSP7 (dual specificity phosphatase 7)
- EIF4EBP3 (eukaryotic translation initiation factor 4E binding protein 3)
- EN2 (engrailed homeobox 2)
- ENTPD7 (ectonucleoside triphosphate diphosphohydrolase 7)
- EPB41L1 (erythrocyte membrane protein band 4.1 like 1)
- FAAH (fatty acid amide hydrolase)
- FBXO44 (F-box protein 44)
- FKBP5 (FKBP prolyl isomerase 5)
- G3BP1 (G3BP stress granule assembly factor 1)
- GATA6 (GATA binding protein 6)
- GATAD2A (GATA zinc finger domain containing 2A)
- GCDH (glutaryl-CoA dehydrogenase)
- GFRA1 (GDNF family receptor alpha 1)
- GLYR1 (glyoxylate reductase 1 homolog)
- GPR107 (G protein-coupled receptor 107)
- GRB2 (growth factor receptor bound protein 2)
- HACE1 (HECT domain and ankyrin repeat containing E3 ubiquitin protein ligase 1)
- HAP1 (huntingtin associated protein 1)
- HDLBP (high density lipoprotein binding protein)
- HHIP (hedgehog interacting protein)
- HLA-A (major histocompatibility complex, class I, A)
- HMGA1 (high mobility group AT-hook 1)
- HOXB13 (homeobox B13)
- HOXB5 (homeobox B5)
- HOXC4 (homeobox C4)
- HYOU1 (hypoxia up-regulated 1)
- IGFBP4 (insulin like growth factor binding protein 4)
- IL2RB (interleukin 2 receptor subunit beta)
- IP6K1 (inositol hexakisphosphate kinase 1)
- IQSEC2 (IQ motif and Sec7 domain ArfGEF 2)
- KCNA5 (potassium voltage-gated channel subfamily A member 5)
- KCTD2 (potassium channel tetramerization domain containing 2)
- KHSRP (KH-type splicing regulatory protein)
- KIAA0513 (KIAA0513)
- LINC00598 (long independently transcribed non-coding RNA 598)
- LINC02691 (long independently transcribed non-coding RNA 2691)
- MAT1A (methionine adenosyltransferase 1A)
- MATCAP1 (microtubule associated tyrosine carboxypeptidase 1)
- MIMS1 (mitochondrial inner membrane structural 1)
- MLXIP (MLX interacting protein)
- MRE11 (MRE11 double strand break repair nuclease)
- MYBL1 (MYB proto-oncogene like 1)
- MYH14 (myosin heavy chain 14)
- NAV2 (neuron navigator 2)
- NCOR2 (nuclear receptor corepressor 2)
- NDUFA5 (NADH:ubiquinone oxidoreductase subunit A5)
- NFAT5 (nuclear factor of activated T cells 5)
- NFIX (nuclear factor I X)
- NKD1 (NKD inhibitor of Wnt signaling pathway 1)
- NLGN2 (neuroligin 2)
- NOL10 (nucleolar protein 10)
- NOVA2 (NOVA alternative splicing regulator 2)
- NRG4 (neuregulin 4)
- NTN1 (netrin 1)
- PARP11 (poly(ADP-ribose) polymerase family member 11)
- PAX5 (paired box 5)
- PDE4A (phosphodiesterase 4A)
- PEDS1 (plasmanylethanolamine desaturase 1)
- PEDS1-UBE2V1 (PEDS1-UBE2V1 readthrough)
- PITPNM3 (PITPNM family member 3)
- PLEKHG2 (pleckstrin homology and RhoGEF domain containing G2)
- PNPLA6 (patatin like domain 6, lysophospholipase)
- PPFIA3 (PPFI scaffold protein A3)
- PRR12 (proline rich 12)
- PSMD11 (proteasome 26S subunit, non-ATPase 11)
- PSME3 (proteasome activator subunit 3)
- RAB5B (RAB5B, member RAS oncogene family)
- RAB7A (RAB7A, member RAS oncogene family)
- RARA (retinoic acid receptor alpha)
- REXO2 (RNA exonuclease 2)
- RNF111 (ring finger protein 111)
- RNF121 (ring finger protein 121)
- RNF157 (ring finger protein 157)
- SFT2D2 (SFT2 domain containing 2)
- SHISAL1 (shisa like 1)
- SIX3 (SIX homeobox 3)
- SLC22A23 (solute carrier family 22 member 23)
- SLC29A1 (solute carrier family 29 member 1 (Augustine blood group))
- SLC2A4 (solute carrier family 2 member 4)
- SLC35H1 (solute carrier family 35 member H1)
- SNU13 (small nuclear ribonucleoprotein 13)
- SORCS2 (sortilin related VPS10 domain containing receptor 2)
- SP2 (Sp2 transcription factor)
- SRCIN1 (SRC kinase signaling inhibitor 1)
- STARD3 (StAR related lipid transfer domain containing 3)
- SUGT1 (SGT1 assembly cochaperone of MIS12 kinetochore complex)
- SUMO1 (small ubiquitin like modifier 1)
- TBC1D25 (TBC1 domain family member 25)
- TJP3 (tight junction protein 3)
- TLE3 (TLE family member 3, transcriptional corepressor)
- TMEM37 (transmembrane protein 37)
- TMEM63A (transmembrane protein 63A)
- TMPRSS5 (transmembrane serine protease 5)
- TNRC6B (trinucleotide repeat containing adaptor 6B)
- TP53 (tumor protein p53)
- TPM2 (tropomyosin 2)
- TPM3 (tropomyosin 3)
- TRAF6 (TNF receptor associated factor 6)
- TSPYL4 (TSPY like 4)
- TUBB2A (tubulin beta 2A class IIa)
- UBA1 (ubiquitin like modifier activating enzyme 1)
- UBE2S (ubiquitin conjugating enzyme E2 S)
- UBE2V1 (ubiquitin conjugating enzyme E2 V1)
- UBN2 (ubinuclein 2)
- WNT3 (Wnt family member 3)
- YAE1 (YAE1 maturation factor of ABCE1)
- ZBTB7B (zinc finger and BTB domain containing 7B)
- ZC3H12B (zinc finger CCCH-type containing 12B)
- ZNF134 (zinc finger protein 134)
- ZNF619 (zinc finger protein 619)
- ZNF70 (zinc finger protein 70)
- ZNF710 (zinc finger protein 710)
- ZNF740 (zinc finger protein 740)
- ZXDB (zinc finger X-linked duplicated B)

Weak evidence from PAR-CLIP, PMID 23708386 (1):
UCP2

Weak evidence from PAR-CLIP, PMID 24398324 (10):
- ZCCHC3 (zinc finger CCHC-type containing 3)
- GIGYF1 (GRB10 interacting GYF protein 1)
- IKBKG (inhibitor of nuclear factor kappa B kinase regulatory subunit gamma)
- CCDC88A (coiled-coil and HOOK domain protein 88A)
- CHRM3 (cholinergic receptor muscarinic 3)
- HOXC6 (homeobox C6)
- SBK1 (SH3 domain binding kinase 1)
- CCDC50 (coiled-coil domain containing 50)
- MAG (myelin associated glycoprotein)
- LONRF3 (LON peptidase N-terminal domain and ring finger 3)

Weak evidence from PAR-CLIP, PMID 26701625 (65):
ADGRF2P ANKRD52 AP2M1 ARHGAP39 BICDL1 CAPN1 CBX2 CEBPB CTDSP1 DDR1 DUSP14 ECE1 ELFN2 FGFR1 FOXK1 GTF3C1 H1-0 HNRNPA0 HPCAL1 HS6ST1 IST1 KMT2D LASP1 LSM2 MICOS10-NBL1
MKNK2 MLF2 MSN NBL1 NFE2L1 NHERF1 NIBAN2 NR1H2 NTSR1 OGDH PGAP4 PLXNA1 PPP1R13L PPP1R9B PTPA RBM38 S100A16 SEC16A SENP2 SFN SH3BP1 SLC6A17 SNX11 SPEF1 SPRY4
SRF SSU72 STX1A TK1 TMEM127 TMEM51 TRAF7 TRAPPC10 TRIR TUBB UBE2D3 UBR4 UNC93B1 YWHAZ ZC3H7B

Weak evidence from PAR-CLIP, PMID 27292025 (12):
- MARVELD1 (MARVEL domain containing 1)
- SERPINA1 (serpin family A member 1)
- PHB2 (prohibitin 2)
- G6PC3 (glucose-6-phosphatase catalytic subunit 3)
- BROX (BRO1 domain and CAAX motif containing)
- ZIC2 (Zic family zinc finger 2)
- LNPEP (leucyl and cystinyl aminopeptidase)
- IGSF8 (immunoglobulin superfamily member 8)
- RPL23A (ribosomal protein L23a)
- VSTM4 (V-set and transmembrane domain containing 4)
- ARL6IP1 (ARL6 interacting reticulophagy regulator 1)
- SIGLEC10 (sialic acid binding Ig like lectin 10)
